PTH1R: pathway-derived functional interactions
Reactome functional interaction network. Organism: Homo sapiens.

- PTH1R is acted on by [catalysis, same complex, shared input] GNAS, GNB1, GNG2.
- PTH1R is acted on by [catalysis, shared input] ADORA2B.
- PTH1R is functionally linked, without direction, to [same complex, shared input] PTH, PTH2, PTHLH.